Curated chemical-gene interactions, Comparative Toxicogenomics Database
Organism: Homo sapiens

The compound results in decreased activity of protein:
- DYRK1A, LCK, RPS6KA1 (PMID 12534346)
- SRC (PMID 23527294)

The compound results in increased expression of protein:
- KRT18, KRT8 (PMID 23527294)

The compound results in decreased secretion of protein:
- AREG (PMID 15615697)

The compound affects the localization of protein:
- CTNNB1 (PMID 23527294)

The compound results in decreased expression of protein:
- POU5F1 (PMID 23527294)

Interactions in context:
- the compound inhibits the reaction [sodium arsenite results in increased phosphorylation of and results in increased activity of EGFR protein] (PMID 15504454)
- the compound inhibits the reaction [lead acetate results in increased activity of HRAS protein] (PMID 19133285)
- the compound inhibits the reaction [ITGB2 protein results in increased activity of RAP1A protein] (PMID 16963453)
- the compound inhibits the reaction [lead acetate results in increased phosphorylation of MAPK1 protein] (PMID 19133285)
- the compound inhibits the reaction [sodium arsenite results in increased phosphorylation of and results in increased activity of MAPK1 protein] (PMID 15504454)
- the compound inhibits the reaction [lead acetate results in increased phosphorylation of MAPK3 protein] (PMID 19133285)
- the compound inhibits the reaction [sodium arsenite results in increased phosphorylation of and results in increased activity of MAPK3 protein] (PMID 15504454)
- the compound inhibits the reaction [afimoxifene results in increased expression of MYC mRNA] (PMID 15528270)
- the compound inhibits the reaction [Estradiol results in increased expression of MYC mRNA] (PMID 15528270)
- the compound inhibits the reaction [lead acetate results in increased activity of PRKCA protein] (PMID 19133285)
- the compound inhibits the reaction [lead acetate results in increased phosphorylation of RAF1 protein] (PMID 19133285)
- the compound inhibits the reaction [afimoxifene results in increased expression of TFF1 mRNA] (PMID 15528270)
- the compound inhibits the reaction [Estradiol results in increased expression of TFF1 mRNA] (PMID 15528270)

Effects on cell and tissue processes:
- the compound inhibits the reaction [erastin results in increased cell death], in Connective Tissue, Cell Line, Tumor (PMID 18355723)
- the compound inhibits the reaction [RSL3 compound results in increased cell death], in Connective Tissue, Cell Line, Tumor (PMID 18355723)
- the compound inhibits the reaction [RSL3 compound results in increased cell death], in Fibroblasts, Cell Line, Tumor (PMID 18355723)
- the compound inhibits the reaction [erastin results in decreased cell growth], in Connective Tissue, Cell Line, Tumor (PMID 18355723)
- the compound inhibits the reaction [RSL3 compound results in decreased cell growth], in Connective Tissue, Cell Line, Tumor (PMID 18355723)
- the compound inhibits the reaction [RSL3 compound results in decreased cell growth], in Fibroblasts, Cell Line, Tumor (PMID 18355723)
- the compound results in increased positive regulation of epithelial cell differentiation, in Pluripotent Stem Cells (PMID 23527294)

Compound: SU 6656 (MeSH C416927)
